Pathway: L-fucose degradation
Organism: Salmonella dublin (strain CT_02021853)

Class: Carbohydrate degradation

Sub-pathway: L-lactaldehyde and glycerone phosphate from L-fucose
Step 1 of 3: L-fucose isomerase, gene fucI (SeD_A3301), UniProt B5FTY1, EC 5.3.1.25
  L-fucose = L-fuculose [RHEA:17233]
  Cofactors: Mn(2+)
  Location: Cytoplasm
  Function: Converts the aldose L-fucose into the corresponding ketose L-fuculose.
  Evidence for the pathway: by sequence model
